iHN637: Pentose phosphate pathway
Organism: Clostridium ljungdahlii DSM 13528
3 reactions and 4 genes.

reaction | equation | compartment | EC | gene rule | PMID
Gluconokinase | ATP + D-Gluconate → 6-Phospho-D-gluconate + ADP + H+ | cytosol | 2.7.1.12 | CLJU_RS05695 | -
Deoxyribose-phosphate aldolase | 2-Deoxy-D-ribose 5-phosphate → Acetaldehyde + Glyceraldehyde 3-phosphate | cytosol | 4.1.2.4 | CLJU_RS08910 | -
2-dehydro-3-deoxy-phosphogluconate aldolase | 2-Dehydro-3-deoxy-D-gluconate 6-phosphate → Glyceraldehyde 3-phosphate + Pyruvate | cytosol | 4.1.2.14, 4.1.2.55 | CLJU_RS05705 or CLJU_RS06680 | -